poly(I).poly(c12,U)
Mus musculus, Comparative Toxicogenomics Database, MeSH C047490

Effects on cell and tissue processes:
- poly(I).poly(c12,U) results in decreased viral life cycle, in Lung (PMID 17176632)
